methanogenesis from dimethylamine

Source: MetaCyc pathway diagram

Processes:
1. a [Co(I) dimethylamine-specific corrinoid protein] + dimethylamine + H+ => methylamine + a [methyl-Co(III) dimethylamine-specific corrinoid protein]
   catalysed by: dimethylamine--corrinoid protein Co-methyltransferase (needs or is activated by ATP) (inhibited by methylamine)
2. a [methyl-Co(III) dimethylamine-specific corrinoid protein] + coenzyme M => H+ + methyl-CoM + a [Co(I) dimethylamine-specific corrinoid protein]
   catalysed by: MtbA

Identifier: PWY-5248
